MNXR196355: GTP cyclohydrolase IV

Reaction: GTP + H2O = diphosphate + 7,8-dihydroneopterin 2',3'-cyclic phosphate + H(+) + formate
Mass and charge balanced.
Compounds:
- GTP (MNXM1103553; chebi:37565), C10H12N5O14P3, charge -4, SMILES NC1=NC2=C(N=CN2[C@@H]2O[C@H](COP(=O)([O-])OP(=O)([O-])OP(=O)([O-])[O-])[C@@H](O)[C@H]2O)C(=O)N1
- H2O (WATER; mnx:WATER), H2O, charge 0, SMILES [H]O[H]
- diphosphate (MNXM11; chebi:33019), HO7P2, charge -3, SMILES [H]OP(=O)([O-])OP(=O)([O-])[O-]
- 7,8-dihydroneopterin 2',3'-cyclic phosphate (MNXM1369077; seedM:cpd22831), C9H11N5O6P, charge -1, SMILES NC1=NC(=O)C2=C(NCC(C(=O)[C@H]3COP(=O)([O-])O3)N2)N1
- H(+) (MNXM1; mnx:PROTON), H, charge 1, SMILES [H+]
- formate (MNXM39; chebi:15740), CHO2, charge -1, SMILES [H]C(=O)[O-]
EC numbers: 3.5.4.39 (GTP cyclohydrolase IV)

The same reaction in each source database:
- ModelSEED rxn20834 (GTP cyclohydrolase IV; GTP 7,8-8,9-dihydrolase (cyclizing, formate-releasing, diphosphate-releasing); RXN-10063.c): H2O + GTP = PPi + Formate + 2 H+ + 7,8-dihydroneopterin 2',3'-cyclic phosphate
